PRRC2CP1 (Homo sapiens): relations recorded in Comparative Toxicogenomics Database

PRRC2CP1 is affected by cadmium dichloride [PMID 26472689].